pimagedine
Ovis aries, Comparative Toxicogenomics Database, MeSH C004479

Interactions in context:
- pimagedine binds to and results in decreased activity of NOS2 protein (PMID 9421461)
